enpp1 (ZFIN:ZDB-GENE-040724-172)
Organism: Danio rerio
Type: Gene Ontology causal activity model

Annotated activities:
- enpp1 acts causally upstream of or within phosphate ion homeostasis [mutant phenotype: PMID 24906371]
- enpp1 acts causally upstream of or within regulation of bone mineralization [mutant phenotype: PMID 24906371]